Hapln1
Organism: Mus musculus
Protein name: Hyaluronan and proteoglycan link protein 1

Receptors in cell-cell communication lists:
1. Ager (Advanced glycation end product-specific receptor): listed by LIANA mouse consensus
2. Igdcc4 (Immunoglobulin superfamily DCC subclass member 4): listed by LIANA mouse consensus
3. Il1rl1 (Interleukin-1 receptor-like 1): listed by LIANA mouse consensus
4. Prtg (Protogenin): listed by LIANA mouse consensus
5. Tnfrsf11b (Tumor necrosis factor receptor superfamily member 11B): listed by LIANA mouse consensus
6. Treml2 (Trem-like transcript 2 protein): listed by LIANA mouse consensus